Diethylnitrosamine
Oryzias latipes, Comparative Toxicogenomics Database, MeSH D004052

Diethylnitrosamine results in increased mutagenesis of gene:
- RAS (PMID 12948813)
